Reaction: H+ + NADPH + O2 + 2-Mercaptoethanol + 4-Hydroxyphenylacetaldoxime <-> 2 H2O + NADP+ + S-Mercaptoyl-4-hydroxyphenylacetaldoxime (SABIO-RK)
MetaNetX Reaction: MNXR172457

Arabidopsis thaliana: (methylsulfanyl)alkanaldoxime N-monooxygenase (EC 1.14.14.43), CYP83A1 (P48421). Source: The involvement of two p450 enzymes, CYP83B1 and CYP83A1, in auxin homeostasis and glucosinolate biosynthesis (PMID 11553739).
  NADPH + 2-Mercaptoethanol + H+ + 4-Hydroxyphenylacetaldoxime + O2 => H2O + NADP+ + S-Mercaptoyl-4-hydroxyphenylacetaldoxime; recombinant; pH 7.6, 28 °C; concentration(2-Mercaptoethanol) 0.01 M, concentration(unknown compound) 5e-07 M, concentration(NADPH) 0.0001 M, kcat 0.4167 s^-1, concentration(4-Hydroxyphenylacetaldoxime) 0.001 M
Arabidopsis thaliana: aromatic aldoxime N-monooxygenase (EC 1.14.14.45), CYP83B1 (O65782). Source: The involvement of two p450 enzymes, CYP83B1 and CYP83A1, in auxin homeostasis and glucosinolate biosynthesis (PMID 11553739).
  NADPH + 2-Mercaptoethanol + O2 + 4-Hydroxyphenylacetaldoxime + H+ => NADP+ + H2O + S-Mercaptoyl-4-hydroxyphenylacetaldoxime; recombinant; pH 7.6, 28 °C; kcat 0.1633 s^-1, concentration(2-Mercaptoethanol) 0.01 M, concentration(4-Hydroxyphenylacetaldoxime) 0.001 M, concentration(unknown compound) 5e-07 M, concentration(NADPH) 0.0001 M